MNXR148369: beta-glucosidase

Reaction: alpha-maltotetraose + D-glucose = beta-cellopentaose + H2O
Mass and charge balanced.
Compounds:
- alpha-maltotetraose (MNXM1104617; chebi:61988), C24H42O21, charge 0, SMILES OC[C@H]1O[C@H](O[C@H]2[C@H](O)[C@@H](O)[C@@H](O[C@H]3[C@H](O)[C@@H](O)[C@@H](O[C@H]4[C@H](O)[C@@H](O)[C@@H](O)O[C@@H]4CO)O[C@@H]3CO)O[C@@H]2CO)[C@H](O)[C@@H](O)[C@@H]1O
- D-glucose (MNXM1364061; chebi:4167), C6H12O6, charge 0, SMILES OC[C@H]1OC(O)[C@H](O)[C@@H](O)[C@@H]1O
- beta-cellopentaose (MNXM736140; chebi:49536), C30H52O26, charge 0, SMILES OC[C@H]1O[C@@H](O[C@H]2[C@H](O)[C@@H](O)[C@H](O[C@H]3[C@H](O)[C@@H](O)[C@H](O[C@H]4[C@H](O)[C@@H](O)[C@H](O[C@H]5[C@H](O)[C@@H](O)[C@H](O)O[C@@H]5CO)O[C@@H]4CO)O[C@@H]3CO)O[C@@H]2CO)[C@H](O)[C@@H](O)[C@@H]1O
- H2O (WATER; mnx:WATER), H2O, charge 0, SMILES [H]O[H]
EC numbers: 3.2.1.21 (beta-glucosidase); 3.2.1.25 (beta-mannosidase); 3.2.1.58 (glucan 1,3-beta-glucosidase); 3.2.1.74 (glucan 1,4-beta-glucosidase)

The same reaction in each source database:
- SABIO-RK 3559: H2O + Cellopentaose = D-Glucose + Cellotetraose
